ASP3-4 (SGD:S000004150)
GO-CAM causal activity model. Organism: Saccharomyces cerevisiae S288C.

Annotated activities:
- ASP3-4 has asparaginase activity [PMID 238936]
- ASP3-4 acts in L-asparagine catabolic process [PMID 3042786]
- ASP3-4 acts in cellular response to nitrogen starvation [PMID 3042786]
Other statements:
- ASP3-4 (located in cell periphery) [PMID 26928762]
- ASP3-4 (located in cell wall-bounded periplasmic space) [PMID 238936]